cyclooctatin synthase
Rhea reaction RHEA:56824

Enzyme classification: EC 1.14.99.62, cyclooctatin synthase
Equation: cyclooctat-9-ene-5,7-diol + AH2 + O2 = cyclooctatin + A + H2O
Left side:
- cyclooctat-9-ene-5,7-diol [cyclooctat-9-en-5,7-diol]: CHEBI:141020; formula C20H34O2, charge 0; SMILES CC(C)[C@H]1CC[C@]2(C)C[C@H]3[C@@H]([C@H](O)C[C@H]3C)[C@@](C)(O)C/C=C/12
- AH2 [hydrogen donor]: CHEBI:17499; formula H2R, charge 0; SMILES [H]*[H]
- O2 [dioxygen]: CHEBI:15379; formula O2, charge 0; SMILES O=O
Right side:
- cyclooctatin: CHEBI:78370; formula C20H34O3, charge 0; SMILES CC(C)[C@H]1CC[C@]2(C)C[C@@H]3[C@H](CO)C[C@@H](O)[C@H]3[C@@](C)(O)C/C=C/12
- A [hydrogen acceptor]: CHEBI:13193; formula R, charge 0; SMILES *
- H2O [water]: CHEBI:15377; formula H2O, charge 0; SMILES O
Reaction SMILES (left to right): [H][C@]12C[C@@]3(C)CC[C@H](C(C)C)/C3=C/C[C@](C)(O)[C@]1([H])[C@H](O)C[C@@]2([H])C.[H]*[H].O=O>>[H][C@@]1(CO)C[C@@H](O)[C@]2([H])[C@]1([H])C[C@@]1(C)CC[C@H](C(C)C)/C1=C/C[C@]2(C)O.*.[H]O[H]
Status: approved, chemically balanced.
Cross-references: MetaCyc RXN-15430; KEGG R12178

Enzymes curated in Swiss-Prot (1 proteins, 1 organisms):
- Streptomyces melanosporofaciens: cotB4, Cyclooctatin synthase (C9K1X7; physiological direction left-to-right; experimental; PMID:19635410, PMID:27216162)

Literature: PMID:27216162, PMID:19635410
